Kinase: BLVRA (biliverdin reductase A)
Species: Homo sapiens
Database: PhosphoSitePlus kinase-substrate dataset
Notation: residue and position, then seven residues on each side, with modifiable residues in lower case

Substrates (2):
- BLVRA (biliverdin reductase A): Y83 ESSSHEDyIRQFLNA in GFO_IDH_MocA (in vitro); Y72 SQEVEVAyICSESSS in GFO_IDH_MocA (in vitro)
- PRKCB (protein kinase C beta): T500 WDGVttktFCGtPDy in Pkinase (in vivo and in vitro)
